DNMT3B mutation
KEGG variant 1789v1, Homo sapiens
Type: Loss of function
Gene: DNMT3B  DNA methyltransferase 3 beta

Variations
mutations; OmimVar: 602900

Networks
Chromosome cohesion and segregation (nt06512)

Diseases
Facioscapulohumeral muscular dystrophy (H00591)
Immunodeficiency-centromeric instability-facial anomalies syndrome (H02308)

References
Xu GL et al. Chromosome instability and immunodeficiency syndrome caused by mutations in a DNA methyltransferase gene. Nature 402:187-91 (1999) doi:10.1038/46052
van den Boogaard ML et al. Mutations in DNMT3B Modify Epigenetic Repression of the D4Z4 Repeat and the Penetrance of Facioscapulohumeral Dystrophy. Am J Hum Genet 98:1020-1029 (2016) doi:10.1016/j.ajhg.2016.03.013
